# hydroperoxyicosatetraenoate hydroxymutase
KEGG reaction R10766

## Equation
Hydroperoxyicosatetraenoate <=> Hydroxyepoxyicosatrienoate

## Compounds
  Hydroperoxyicosatetraenoate (C20832)
  Hydroxyepoxyicosatrienoate (C20837)

## Enzymes
  hydroperoxy icosatetraenoate isomerase (EC 5.4.4.7)

## Orthologs
  hydroperoxy icosatetraenoate dehydratase/isomerase (ALOXE3, K18684): human ALOXE3

## Comment
  general reaction

## Cross-references
  RHEA: 55563
